ZDB-PUB-180808-6 endodermal cell migration
Organism: Danio rerio
Type: Gene Ontology causal activity model
Gene products: gpc4, mmp14a, mmp14b

Activities in causal order:
1. activity of gpc4 [genetic interaction, mutant phenotype: PMID 30082271]
   is causally upstream of, positive effect (+) step 4 (regulation of extracellular matrix assembly) [genetic interaction, mutant phenotype: PMID 30082271]

2. activity of mmp14a [genetic interaction, mutant phenotype: PMID 30082271]
   is causally upstream of, positive effect (+) step 4 (regulation of extracellular matrix assembly) [genetic interaction, mutant phenotype: PMID 30082271]

3. activity of mmp14b [genetic interaction, mutant phenotype: PMID 30082271]
   is causally upstream of, positive effect (+) step 4 (regulation of extracellular matrix assembly) [genetic interaction, mutant phenotype: PMID 30082271]

4. regulation of extracellular matrix assembly
   part of: regulation of cell migration (part of convergent extension involved in gastrulation; occurs in endodermal cell) [PMID 30082271]

5. activity of gpc4 [genetic interaction, mutant phenotype: PMID 30082271]
   is causally upstream of, positive effect (+) step 8 (lamellipodium organization) [genetic interaction, mutant phenotype: PMID 30082271]

6. activity of mmp14b [genetic interaction, mutant phenotype: PMID 30082271]
   is causally upstream of, positive effect (+) step 8 (lamellipodium organization) [genetic interaction, mutant phenotype: PMID 30082271]

7. activity of mmp14a [genetic interaction, mutant phenotype: PMID 30082271]
   is causally upstream of, positive effect (+) step 8 (lamellipodium organization) [genetic interaction, mutant phenotype: PMID 30082271]

8. lamellipodium organization
   occurs in: endodermal cell [PMID 30082271]
   part of: cell migration (part of convergent extension involved in gastrulation; occurs in endodermal cell) [PMID 30082271]